sjd_map (SBML model, repository Nurtal/IDT_SjS_map) (part 5 of 5)

Created with CaSQ 1.4.4

- MAVS: level 1 if (RIGI = 1 or IFIH1 = 1) and NLRX1 = 0 and MARCHF8 = 0; otherwise 0
   inputs: RIGI (activates), IFIH1 (activates), NLRX1 (inhibits), MARCHF8 (inhibits)
   PMID 28965816
   https://reactome.org/content/detail/R-HSA-936440
- IL1R1_rna: level 1 if TLR7ssRNA_complex = 1 or CpG_DNATLR9_complex = 1; otherwise 0
   inputs: TLR7ssRNA_complex (activates), CpG_DNATLR9_complex (activates)
   PMID 26332048
- CXCL8: level 1 if TLR7ssRNA_complex = 1 or CpG_DNATLR9_complex = 1 or RELANFKB1_complex = 1 or ICOSLGICOS_complex = 1; otherwise 0
   inputs: TLR7ssRNA_complex (activates), CpG_DNATLR9_complex (activates), RELANFKB1_complex (activates), ICOSLGICOS_complex (activates)
   PMID 26332048, PMID 32963045, PMID 30671484
- IL2RA: level 1 if TLR7ssRNA_complex = 1 or CpG_DNATLR9_complex = 1; otherwise 0
   inputs: TLR7ssRNA_complex (activates), CpG_DNATLR9_complex (activates)
   PMID 26332048
- IL10: level 1 if TLR7ssRNA_complex = 1 or CpG_DNATLR9_complex = 1 or AP1_complex = 1; otherwise 0
   inputs: TLR7ssRNA_complex (activates), CpG_DNATLR9_complex (activates), AP1_complex (activates)
   PMID 26332048
- dsRNA_simple_molecule: level 1 if dsRNApolyIC_simple_molecule = 1; otherwise 0
   inputs: dsRNApolyIC_simple_molecule (activates)
- BAD: level 1 if MAPK8910_phosphorylated = 1 and AKT = 0; otherwise 0
   inputs: AKT (inhibits), MAPK8910_phosphorylated (activates)
   PMID 22457005
- CASP3: level 1 if (BAD = 1 or CASP8 = 1 or SHISA5 = 1) and XIAP_Cell_active = 0 and BIRC2_Cell = 0; otherwise 0
   inputs: BAD (activates), CASP8 (activates), XIAP_Cell_active (inhibits), SHISA5 (activates), BIRC2_Cell (inhibits)
- TLR4_rna: level 1 if MIR145_antisense_rna = 0; otherwise 0
   inputs: MIR145_antisense_rna (inhibits)
   PMID 34149728
- MAP3K14: level 1 if TRAF2TRAF3_complex = 1; otherwise 0
   inputs: TRAF2TRAF3_complex (activates)
   PMID 23684423, PMID 23684423
- BIRC2_Cell: level 1 if BIRC2_rna = 1; otherwise 0
   inputs: BIRC2_rna (activates)
- FCGR1A: level 1 if FCGR1A_rna = 1; otherwise 0
   inputs: FCGR1A_rna (activates)
- Phagocytosis_phenotype: level 1 if AgIgGFCGR1A_complex = 1 or AgIgGFCGR2A_complex = 1 or AgIgGFCGR3A_complex = 1; otherwise 0
   inputs: AgIgGFCGR1A_complex (activates), AgIgGFCGR2A_complex (activates), AgIgGFCGR3A_complex (activates)
- IKBIP: level 1 if IKBIP_rna = 1; otherwise 0
   inputs: IKBIP_rna (activates)
   https://reactome.org/content/detail/R-HSA-9758274
- IKBIP_rna: level 1 if TP53_phosphorylated = 1; otherwise 0
   inputs: TP53_phosphorylated (activates)
   https://reactome.org/content/detail/R-HSA-9758274
- CDKN1A_rna: level 1 if TP53_phosphorylated = 1; otherwise 0
   inputs: TP53_phosphorylated (activates)
   https://reactome.org/content/detail/R-HSA-69895 https://reactome.org/content/detail/R-HSA-69560
- IL21: level 1 if STAT3_space_homodimer_phosphorylated_nucleus = 1; otherwise 0
   inputs: STAT3_space_homodimer_phosphorylated_nucleus (activates)
- IL6: level 1 if LPSCD14TL4LY96_complex = 1 or ICOSLGICOS_complex = 1 or RELANFKB1_complex = 1; otherwise 0
   inputs: LPSCD14TL4LY96_complex (activates), ICOSLGICOS_complex (activates), RELANFKB1_complex (activates)
   PMID 30671484, PMID 32963045
- PTPN6: level 1 if PDL1PD1_complex = 1 or CD72 = 1 or CD8086CTLA4_complex = 1; otherwise 0
   inputs: PDL1PD1_complex (activates), CD72 (activates), CD8086CTLA4_complex (activates)
- ICAM1_rna: level 1 if LPSCD14TL4LY96_complex = 1 or NFKB2RELB_complex = 1 or STAT1_space_homodimer_phosphorylated = 1 or RELANFKB1_complex = 1; otherwise 0
   inputs: LPSCD14TL4LY96_complex (activates), NFKB2RELB_complex (activates), STAT1_space_homodimer_phosphorylated (activates), RELANFKB1_complex (activates)
   PMID 30671484
   https://reactome.org/content/detail/R-HSA-877300
- CD40_rna: level 1 if TLR1TLR2CD14_complex = 1 or TLR2TLR6CD36_complex = 1 or LPSCD14TL4LY96_complex = 1 or IRF3 = 1; otherwise 0
   inputs: TLR1TLR2CD14_complex (activates), TLR2TLR6CD36_complex (activates), LPSCD14TL4LY96_complex (activates), IRF3 (activates)
   PMID 30671484
- ChemotaxisInfiltration_phenotype: level 1 if IL17A = 1 or CCL5_Secreted_molecules = 1 or CCL2_Secreted_molecules = 1 or NFATC123 = 1 or IL21 = 1 or CXCL9_Secreted_molecules = 1 or CXCL10_Secreted_molecules = 1 or CXCL11_Secreted_molecules = 1 or C5aC5AR1_complex = 1 or C3aCA3R1_complex = 1 or MUC1 = 1 or CCL13 = 1 or CCL19_Secreted_molecules = 1 or CCL21_Secreted_molecules = 1 or CXCL1_Secreted_molecules = 1 or CXCL3 = 1 or CXCL8 = 1 or IL5 = 1 or VCAM1 = 1 or CCL3 = 1 or CCL4 = 1 or CXCL12_Secreted_molecules = 1; otherwise 0
   inputs: IL17A (activates), CCL5_Secreted_molecules (activates), CCL2_Secreted_molecules (activates), NFATC123 (activates), IL21 (activates), CXCL9_Secreted_molecules (activates), CXCL10_Secreted_molecules (activates), CXCL11_Secreted_molecules (activates), C5aC5AR1_complex (activates), C3aCA3R1_complex (activates), MUC1 (activates), CCL13 (activates), CCL19_Secreted_molecules (activates), CCL21_Secreted_molecules (activates), CXCL1_Secreted_molecules (activates), CXCL3 (activates), CXCL8 (activates), IL5 (activates), VCAM1 (activates), CCL3 (activates), CCL4 (activates), CXCL12_Secreted_molecules (activates)
- IL17A: level 1 if STAT3_space_homodimer_phosphorylated_nucleus = 1 or RELANFKB1_complex = 1; otherwise 0
   inputs: STAT3_space_homodimer_phosphorylated_nucleus (activates), RELANFKB1_complex (activates)
   PMID 30671484, PMID 22417709
- IL23A: level 1 if TLR1TLR2CD14_complex = 1 or RELANFKB1_complex = 1 or IRF3 = 1; otherwise 0
   inputs: TLR1TLR2CD14_complex (activates), RELANFKB1_complex (activates), IRF3 (activates)
   PMID 30671484
- IL12: level 1 if LPSCD14TL4LY96_complex = 1 or RELANFKB1_complex = 1; otherwise 0
   inputs: LPSCD14TL4LY96_complex (activates), RELANFKB1_complex (activates)
   PMID 30671484
- CCL2_Secreted_molecules: level 1 if LPSCD14TL4LY96_complex = 1 or TLR7ssRNA_complex = 1 or CpG_DNATLR9_complex = 1; otherwise 0
   inputs: LPSCD14TL4LY96_complex (activates), TLR7ssRNA_complex (activates), CpG_DNATLR9_complex (activates)
   PMID 30671484, PMID 26332048
- CCL5_Secreted_molecules: level 1 if LPSCD14TL4LY96_complex = 1 or IRF5_nucleus = 1; otherwise 0
   inputs: LPSCD14TL4LY96_complex (activates), IRF5_nucleus (activates)
   PMID 30671484
- TNFSF13B_Secreted_molecules: level 1 if TLR3dsRNAPolyIC_complex = 1 or LPSCD14TL4LY96_complex = 1 or CpG_DNATLR9_complex = 1 or NFKB2RELB_complex = 1; otherwise 0
   inputs: TLR3dsRNAPolyIC_complex (activates), LPSCD14TL4LY96_complex (activates), CpG_DNATLR9_complex (activates), NFKB2RELB_complex (activates)
   PMID 30671484, PMID 23684423
- TP53_phosphorylated: level 1 if EIF2AK2_space_homodimer = 1 and MDM2_Cell_active = 0; otherwise 0
   inputs: MDM2_Cell_active (inhibits), EIF2AK2_space_homodimer (activates)
   https://reactome.org/content/detail/R-HSA-9833482
- HNRNPA2B1_rna: level 1 if STAT4_space_homodimer_phosphorylated = 1; otherwise 0
   inputs: STAT4_space_homodimer_phosphorylated (activates)
   https://reactome.org/content/detail/R-HSA-447115
- RPLP0_rna: level 1 if STAT4_space_homodimer_phosphorylated = 1; otherwise 0
   inputs: STAT4_space_homodimer_phosphorylated (activates)
   https://reactome.org/content/detail/R-HSA-447115
- ARF1_rna: level 1 if STAT4_space_homodimer_phosphorylated = 1; otherwise 0
   inputs: STAT4_space_homodimer_phosphorylated (activates)
   https://reactome.org/content/detail/R-HSA-447115
- PSME2_rna: level 1 if STAT4_space_homodimer_phosphorylated = 1; otherwise 0
   inputs: STAT4_space_homodimer_phosphorylated (activates)
   https://reactome.org/content/detail/R-HSA-447115
- LMNB1_rna: level 1 if STAT4_space_homodimer_phosphorylated = 1; otherwise 0
   inputs: STAT4_space_homodimer_phosphorylated (activates)
   https://reactome.org/content/detail/R-HSA-447115
- HNRNPA2B1: level 1 if HNRNPA2B1_rna = 1; otherwise 0
   inputs: HNRNPA2B1_rna (activates)
   https://reactome.org/content/detail/R-HSA-447115
- RPLP0: level 1 if RPLP0_rna = 1; otherwise 0
   inputs: RPLP0_rna (activates)
   https://reactome.org/content/detail/R-HSA-447115
- ARF1: level 1 if ARF1_rna = 1; otherwise 0
   inputs: ARF1_rna (activates)
   https://reactome.org/content/detail/R-HSA-447115
- PSME2: level 1 if PSME2_rna = 1; otherwise 0
   inputs: PSME2_rna (activates)
   https://reactome.org/content/detail/R-HSA-447115
- LMNB1: level 1 if LMNB1_rna = 1; otherwise 0
   inputs: LMNB1_rna (activates)
   https://reactome.org/content/detail/R-HSA-447115
- NFATC123: level 1 if RCAN = 1 and MAPK8910_phosphorylated = 0; otherwise 0
   inputs: RCAN (activates), MAPK8910_phosphorylated (inhibits)
   https://reactome.org/content/detail/R-HSA-983705 https://reactome.org/content/detail/R-HSA-2871809
- PLCG: level 1 if BTK_phosphorylated = 1 or LAT_phosphorylated = 1; otherwise 0
   inputs: BTK_phosphorylated (activates), LAT_phosphorylated (activates)
   https://reactome.org/content/detail/R-HSA-983705 https://reactome.org/content/detail/R-HSA-983695 https://reactome.org/content/detail/R-HSA-2029485
- PRKC: level 1 if DAG_simple_molecule = 1; otherwise 0
   inputs: DAG_simple_molecule (activates)
   https://reactome.org/content/detail/R-HSA-2029485
- JUN_phosphorylated: level 1 if MAPK8910_phosphorylated = 1 or MAPK11121314_phosphorylated = 1 or MAPK3_phosphorylated = 1; otherwise 0
   inputs: MAPK8910_phosphorylated (activates), MAPK11121314_phosphorylated (activates), MAPK3_phosphorylated (activates)
   https://reactome.org/content/detail/R-HSA-2871796
- FOS_phosphorylated: level 1 if MAPK8910_phosphorylated = 1 or MAPK3_phosphorylated = 1 or MAPK11121314_phosphorylated = 1; otherwise 0
   inputs: MAPK8910_phosphorylated (activates), MAPK3_phosphorylated (activates), MAPK11121314_phosphorylated (activates)
   https://reactome.org/content/detail/R-HSA-2871796
- SOCS3_rna: level 1 if STAT1STAT2IRF9_complex_nucleus = 1; otherwise 0
   inputs: STAT1STAT2IRF9_complex_nucleus (activates)
- SOCS3: level 1 if SOCS3_rna = 1; otherwise 0
   inputs: SOCS3_rna (activates)
- SOCS2: level 1 if SOCS1_rna = 1; otherwise 0
   inputs: SOCS1_rna (activates)
- IFNG: level 1 if STAT4_space_homodimer_phosphorylated = 1 or CX3CL1CX3CR1_complex = 1 or AP1_complex = 1; otherwise 0
   inputs: STAT4_space_homodimer_phosphorylated (activates), CX3CL1CX3CR1_complex (activates), AP1_complex (activates)
   PMID 32242817
   https://reactome.org/content/detail/R-HSA-447115
- TNF_Secreted_molecules: level 1 if (ICOSLGICOS_complex = 1 or AP1_complex = 1 or RELANFKB1_complex = 1) and MIR181D_antisense_rna = 0; otherwise 0
   inputs: ICOSLGICOS_complex (activates), AP1_complex (activates), RELANFKB1_complex (activates), MIR181D_antisense_rna (inhibits)
   PMID 32963045, PMID 32242817, PMID 35432384
- SRC_phosphorylated: level 1 if GNAI = 1; otherwise 0
   inputs: GNAI (activates)
- MAP2K1_phosphorylated: level 1 if RAF = 1; otherwise 0
   inputs: RAF (activates)
- MAPK3_phosphorylated: level 1 if (MAP2K1_phosphorylated = 1 or MHC1B2MLILR_complex = 1) and DUSP5 = 0 and DUSP6 = 0; otherwise 0
   inputs: MAP2K1_phosphorylated (activates), MHC1B2MLILR_complex (activates), DUSP5 (inhibits), DUSP6 (inhibits)
   PMID 37462532
- Cell_ProliferationSurvival_phenotype: level 1 if NFATC123 = 1 or MTORC1_complex = 1 or CSF2 = 1 or RELANFKB1_complex = 1 or IL2 = 1; otherwise 0
   inputs: NFATC123 (activates), MTORC1_complex (activates), CSF2 (activates), RELANFKB1_complex (activates), IL2 (activates)
- LAT_phosphorylated: level 1 if LCKZAP70_complex = 1 or AllergenIgEFCERI_complex = 1; otherwise 0
   inputs: LCKZAP70_complex (activates), AllergenIgEFCERI_complex (activates)
- SHC1: level 1 if SRC_phosphorylated = 1 or IL21IL21R_complex = 1; otherwise 0
   inputs: SRC_phosphorylated (activates), IL21IL21R_complex (activates)
   PMID 34224936
- GRB2: level 1 if SHC1 = 1 or BLNK_phosphorylated = 1 or LAT_phosphorylated = 1 or FLT3LGFLT3_complex = 1; otherwise 0
   inputs: SHC1 (activates), BLNK_phosphorylated (activates), LAT_phosphorylated (activates), FLT3LGFLT3_complex (activates)
- SOS2: level 1 if GRB2 = 1; otherwise 0
   inputs: GRB2 (activates)
- RRAS: level 1 if SOS2 = 1; otherwise 0
   inputs: SOS2 (activates)
- RAF: level 1 if RRAS = 1; otherwise 0
   inputs: RRAS (activates)
- MAPK8910_phosphorylated: level 1 if MHC1B2MLILR_complex = 1 or MAP2K7_phosphorylated = 1 or MAP2K4_phosphorylated = 1 or CpG_DNATLR9_complex = 1; otherwise 0
   inputs: MHC1B2MLILR_complex (activates), MAP2K7_phosphorylated (activates), MAP2K4_phosphorylated (activates), CpG_DNATLR9_complex (activates)
   PMID 37462532, PMID 30610847
- BLNK_phosphorylated: level 1 if SYK_phosphorylated = 1; otherwise 0
   inputs: SYK_phosphorylated (activates)
   https://reactome.org/content/detail/R-HSA-983705 https://reactome.org/content/detail/R-HSA-983695
- PTK2: level 1 if VCAMITGA4ITGB1_complex = 1; otherwise 0
   inputs: VCAMITGA4ITGB1_complex (activates)
- FAS: level 1 if FAS_rna = 1; otherwise 0
   inputs: FAS_rna (activates)
- DAXX: level 1 if FASLFASR_complex = 1 or TGFTGFBR1_complex = 1; otherwise 0
   inputs: FASLFASR_complex (activates), TGFTGFBR1_complex (activates)
- MAP3K5_phosphorylated: level 1 if DAXX = 1; otherwise 0
   inputs: DAXX (activates)
- TRADD: level 1 if TNFTNFR1_complex = 1 or TNFSF15TNFRSF25_complex = 1; otherwise 0
   inputs: TNFTNFR1_complex (activates), TNFSF15TNFRSF25_complex (activates)
- SNAI1_rna: level 1 if SMAD2SMAD3SMAD4_complex = 1; otherwise 0
   inputs: SMAD2SMAD3SMAD4_complex (activates)
   PMID 30598637, PMID 32939030
- VIM: level 1 if SNAI1 = 1; otherwise 0
   inputs: SNAI1 (activates)
   PMID 30598637
- Fibrosis_phenotype: level 1 if VIM = 1; otherwise 0
   inputs: VIM (activates)
- SNAI1: level 1 if SNAI1_rna = 1; otherwise 0
   inputs: SNAI1_rna (activates)
   PMID 30598637
- CASP7: level 1 if CASP8 = 1 and XIAP_Cell_active = 0 and BIRC2_Cell = 0; otherwise 0
   inputs: CASP8 (activates), XIAP_Cell_active (inhibits), BIRC2_Cell (inhibits)
   PMID 36362017
- CASP8: level 1 if FADD_phosphorylated = 1 and CFLAR = 0; otherwise 0
   inputs: FADD_phosphorylated (activates), CFLAR (inhibits)
   PMID 36362017
- IL1R1: level 1 if IL1R1_rna = 1; otherwise 0
   inputs: IL1R1_rna (activates)
   PMID 26332048
- LAMP3_rna: level 1 if STAT1STAT2IRF9_complex_nucleus = 1; otherwise 0
   inputs: STAT1STAT2IRF9_complex_nucleus (activates)
- LAMP3: level 1 if LAMP3_rna = 1; otherwise 0
   inputs: LAMP3_rna (activates)
- MUC1: level 1 if MIR145_antisense_rna = 0; otherwise 0
   inputs: MIR145_antisense_rna (inhibits)
   PMID 34149728
- CD8086_rna: level 1 if IRF3 = 1; otherwise 0
   inputs: IRF3 (activates)
- IRF3: level 1 if IKBKETBK1_complex = 1; otherwise 0
   inputs: IKBKETBK1_complex (activates)
   https://reactome.org/content/detail/R-HSA-168164 https://reactome.org/content/detail/R-HSA-937061 https://reactome.org/content/detail/R-HSA-975155
- CXCL9_Secreted_molecules: level 1 if STAT1STAT2IRF9_complex_nucleus = 1; otherwise 0
   inputs: STAT1STAT2IRF9_complex_nucleus (activates)
- CXCL10_Secreted_molecules: level 1 if STAT1STAT2IRF9_complex_nucleus = 1 or STAT1_space_homodimer_phosphorylated = 1; otherwise 0
   inputs: STAT1STAT2IRF9_complex_nucleus (activates), STAT1_space_homodimer_phosphorylated (activates)
- CXCL11_Secreted_molecules: level 1 if STAT1STAT2IRF9_complex_nucleus = 1; otherwise 0
   inputs: STAT1STAT2IRF9_complex_nucleus (activates)
- IRF5_nucleus: level 1 if IRF5_Cell = 1 and TRAF6 = 1; otherwise 0
   inputs: IRF5_Cell (activates), TRAF6 (activates)
- IRF1_nucleus: level 1 if IRF1_Cell = 1; otherwise 0
   inputs: IRF1_Cell (activates)
- PPP2R1A: level 1 if CD8086CTLA4_complex = 1; otherwise 0
   inputs: CD8086CTLA4_complex (activates)
- IL2: level 1 if AP1_complex = 1; otherwise 0
   inputs: AP1_complex (activates)
- IL4: level 1 if AP1_complex = 1; otherwise 0
   inputs: AP1_complex (activates)
- IL5: level 1 if AP1_complex = 1; otherwise 0
   inputs: AP1_complex (activates)
- CSF2: level 1 if AP1_complex = 1; otherwise 0
   inputs: AP1_complex (activates)
- RAC1: level 1 if AllergenIgEFCERI_complex = 1; otherwise 0
   inputs: AllergenIgEFCERI_complex (activates)
- MAP2K7_phosphorylated: level 1 if MAP3K1_phosphorylated = 1 or MAP3K7_phosphorylated = 1; otherwise 0
   inputs: MAP3K1_phosphorylated (activates), MAP3K7_phosphorylated (activates)
- MAP2K4_phosphorylated: level 1 if AllergenIgEFCERI_complex = 1 or MAP3K1_phosphorylated = 1 or MAP3K7_phosphorylated = 1; otherwise 0
   inputs: AllergenIgEFCERI_complex (activates), MAP3K1_phosphorylated (activates), MAP3K7_phosphorylated (activates)
- MAP3K1_phosphorylated: level 1 if RAC1 = 1; otherwise 0
   inputs: RAC1 (activates)
- MAPK11121314_phosphorylated: level 1 if MAP2K6_phosphorylated = 1 or MAP2K3_phosphorylated = 1 or CpG_DNATLR9_complex = 1; otherwise 0
   inputs: MAP2K6_phosphorylated (activates), MAP2K3_phosphorylated (activates), CpG_DNATLR9_complex (activates)
   PMID 30610847
- RIPK1_Cell: level 1 if RIPK1_rna = 1; otherwise 0
   inputs: RIPK1_rna (activates)
- GNAI: level 1 if CX3CL1CX3CR1_complex = 1 or CXCL6CXCR1_complex = 1 or CXCL6CXCR2_complex = 1 or CXCL5CXCR2_complex = 1 or CXCL91011CXCR3_complex = 1 or CXCL12CXCR4_complex = 1 or CXCL13CXCR5_complex = 1 or CXCL16CXCR6_complex = 1 or CCL16CCR1_complex = 1 or CCL2CCR2_complex = 1 or CCL11CCR3_complex = 1 or CCL5CCR5_complex = 1 or CCL25CCR9_complex = 1 or C3aCA3R1_complex = 1 or C5aC5AR1_complex = 1 or LXA4CCL23FPR2_complex = 1 or CCL19CCRL2_complex = 1 or CCL1921CCR7_complex = 1 or CCL20CCR6_complex = 1; otherwise 0
   inputs: CX3CL1CX3CR1_complex (activates), CXCL6CXCR1_complex (activates), CXCL6CXCR2_complex (activates), CXCL5CXCR2_complex (activates), CXCL91011CXCR3_complex (activates), CXCL12CXCR4_complex (activates), CXCL13CXCR5_complex (activates), CXCL16CXCR6_complex (activates), CCL16CCR1_complex (activates), CCL2CCR2_complex (activates), CCL11CCR3_complex (activates), CCL5CCR5_complex (activates), CCL25CCR9_complex (activates), C3aCA3R1_complex (activates), C5aC5AR1_complex (activates), LXA4CCL23FPR2_complex (activates), CCL19CCRL2_complex (activates), CCL1921CCR7_complex (activates), CCL20CCR6_complex (activates)
   https://reactome.org/content/detail/R-HSA-380108
- BIRC2_rna: level 1 if RELANFKB1_complex = 1; otherwise 0
   inputs: RELANFKB1_complex (activates)
- CFLAR_rna: level 1 if RELANFKB1_complex = 1; otherwise 0
   inputs: RELANFKB1_complex (activates)
- XIAP_rna: level 1 if RELANFKB1_complex = 1; otherwise 0
   inputs: RELANFKB1_complex (activates)
- BCL2L1_rna: level 1 if RELANFKB1_complex = 1 or STAT3_space_homodimer_phosphorylated_nucleus = 1; otherwise 0
   inputs: RELANFKB1_complex (activates), STAT3_space_homodimer_phosphorylated_nucleus (activates)
- BCL2_rna: level 1 if (RELANFKB1_complex = 1 or MTORC1_complex = 1 or STAT3_space_homodimer_phosphorylated_nucleus = 1) and BAD = 0; otherwise 0
   inputs: RELANFKB1_complex (activates), BAD (inhibits), MTORC1_complex (activates), STAT3_space_homodimer_phosphorylated_nucleus (activates)
- BCL2A1_rna: level 1 if RELANFKB1_complex = 1; otherwise 0
   inputs: RELANFKB1_complex (activates)
- GADD45B_rna: level 1 if RELANFKB1_complex = 1 or TP53_phosphorylated = 1; otherwise 0
   inputs: RELANFKB1_complex (activates), TP53_phosphorylated (activates)
- NFKBIA_rna: level 1 if RELANFKB1_complex = 1; otherwise 0
   inputs: RELANFKB1_complex (activates)
- TNFRSF10AB: level 1 if TNFRSF10A_rna = 1; otherwise 0
   inputs: TNFRSF10A_rna (activates)
- CXCL1_Secreted_molecules: level 1 if RELANFKB1_complex = 1; otherwise 0
   inputs: RELANFKB1_complex (activates)
- CXCL2: level 1 if RELANFKB1_complex = 1; otherwise 0
   inputs: RELANFKB1_complex (activates)
- CXCL3: level 1 if RELANFKB1_complex = 1; otherwise 0
   inputs: RELANFKB1_complex (activates)
- VCAM1: level 1 if RELANFKB1_complex = 1 or STAT1_space_homodimer_phosphorylated = 1; otherwise 0
   inputs: RELANFKB1_complex (activates), STAT1_space_homodimer_phosphorylated (activates)
   https://reactome.org/content/detail/R-HSA-877300
- PTGS2: level 1 if RELANFKB1_complex = 1; otherwise 0
   inputs: RELANFKB1_complex (activates)
- IL1B: level 1 if RELANFKB1_complex = 1; otherwise 0
   inputs: RELANFKB1_complex (activates)
- CXCL12_Secreted_molecules: level 1 if NFKB2RELB_complex = 1; otherwise 0
   inputs: NFKB2RELB_complex (activates)
- CCL13: level 1 if NFKB2RELB_complex = 1; otherwise 0
   inputs: NFKB2RELB_complex (activates)
- CCL19_Secreted_molecules: level 1 if NFKB2RELB_complex = 1; otherwise 0
   inputs: NFKB2RELB_complex (activates)
- CCL21_Secreted_molecules: level 1 if NFKB2RELB_complex = 1; otherwise 0
   inputs: NFKB2RELB_complex (activates)
- MT2A: level 1 if MT2A_rna = 1; otherwise 0
   inputs: MT2A_rna (activates)
   https://reactome.org/content/detail/R-HSA-877300
- FCGR1BP: level 1 if FCGR1BP_rna = 1; otherwise 0
   inputs: FCGR1BP_rna (activates)
   https://reactome.org/content/detail/R-HSA-877300
- NCAM1: level 1 if NCAM1_rna = 1; otherwise 0
   inputs: NCAM1_rna (activates)
   https://reactome.org/content/detail/R-HSA-877300
- PML: level 1 if PML_rna = 1; otherwise 0
   inputs: PML_rna (activates)
   https://reactome.org/content/detail/R-HSA-877300
- BIRC2_Cell_1: level 1 if BIRC2_Cell = 1 and RIPK1TRAF2TRAF5_complex = 1; otherwise 0
   inputs: BIRC2_Cell (activates), RIPK1TRAF2TRAF5_complex (activates)
- CFLAR: level 1 if CFLAR_rna = 1; otherwise 0
   inputs: CFLAR_rna (activates)
- MAX_phosphorylated: level 1 if MAPK11121314_phosphorylated = 1; otherwise 0
   inputs: MAPK11121314_phosphorylated (activates)
- XIAP_Cell: level 1 if XIAP_rna = 1; otherwise 0
   inputs: XIAP_rna (activates)
- MDM2_Cell: level 1 if MDM2_rna = 1; otherwise 0
   inputs: MDM2_rna (activates)
- MDM2_Cell_active: level 1 if MDM2_Cell = 1 and AKT = 1 and GORAB = 0; otherwise 0
   inputs: MDM2_Cell (activates), GORAB (inhibits), AKT (activates)
- TNFRSF10A_rna: level 1 if TP53_phosphorylated = 1; otherwise 0
   inputs: TP53_phosphorylated (activates)
- SESN1_rna: level 1 if TP53_phosphorylated = 1; otherwise 0
   inputs: TP53_phosphorylated (activates)
- RRM2_rna: level 1 if TP53_phosphorylated = 1; otherwise 0
   inputs: TP53_phosphorylated (activates)
- CD82_rna: level 1 if TP53_phosphorylated = 1; otherwise 0
   inputs: TP53_phosphorylated (activates)
- SHISA5_rna: level 1 if TP53_phosphorylated = 1; otherwise 0
   inputs: TP53_phosphorylated (activates)
- BST2: level 1 if BST2_rna = 1; otherwise 0
   inputs: BST2_rna (activates)
- XAF1: level 1 if XAF1_rna = 1; otherwise 0
   inputs: XAF1_rna (activates)
- GBP2: level 1 if GBP2_rna = 1; otherwise 0
   inputs: GBP2_rna (activates)
- MX2: level 1 if MX2_rna = 1; otherwise 0
   inputs: MX2_rna (activates)
- MX1: level 1 if MX1_rna = 1; otherwise 0
   inputs: MX1_rna (activates)
- GBP1: level 1 if GBP1_rna = 1; otherwise 0
   inputs: GBP1_rna (activates)
- GBP3: level 1 if GBP3_rna = 1; otherwise 0
   inputs: GBP3_rna (activates)
- GBP4: level 1 if GBP4_rna = 1; otherwise 0
   inputs: GBP4_rna (activates)
- GBP6: level 1 if GBP6_rna = 1; otherwise 0
   inputs: GBP6_rna (activates)
- GBP5: level 1 if GBP5_rna = 1; otherwise 0
   inputs: GBP5_rna (activates)
- CISH: level 1 if CISH_rna = 1; otherwise 0
   inputs: CISH_rna (activates)
- RIPK1_rna: level 1 if STAT1STAT2IRF9_complex_nucleus = 1; otherwise 0
   inputs: STAT1STAT2IRF9_complex_nucleus (activates)
- RIPK1_Cell_active: level 1 if (TRAILTRAILR_complex = 1 or EIF2AK2_space_homodimer = 1 or TICAM1 = 1) and RIPK1_Cell = 1; otherwise 0
   inputs: RIPK1_Cell (activates), TRAILTRAILR_complex (activates), EIF2AK2_space_homodimer (activates), TICAM1 (activates)
   https://reactome.org/content/detail/R-HSA-168898 https://reactome.org/content/detail/R-HSA-937061
- RIPK3: level 1 if TNFAIP3 = 0 and RIPK1_Cell_active = 0; otherwise 0
   inputs: TNFAIP3 (inhibits), RIPK1_Cell_active (inhibits)
   https://reactome.org/content/detail/R-HSA-168898 https://reactome.org/content/detail/R-HSA-937061
- FAS_rna: level 1 if TP53_phosphorylated = 1; otherwise 0
   inputs: TP53_phosphorylated (activates)
- MARCHF8: level 1 if BST2 = 1; otherwise 0
   inputs: BST2 (activates)
   PMID 28965816
- XIAP_Cell_active: level 1 if XIAP_Cell = 1 and XAF1 = 0; otherwise 0
   inputs: XIAP_Cell (activates), XAF1 (inhibits)
   PMID 11175744
- ETS1_rna: level 1 if SP100 = 1; otherwise 0
   inputs: SP100 (activates)
   PMID 11909962, PMID 36008454
- ETS1: level 1 if ETS1_rna = 1; otherwise 0
   inputs: ETS1_rna (activates)
   PMID 36008454
- SP100: level 1 if SP100_rna = 1; otherwise 0
   inputs: SP100_rna (activates)
   https://reactome.org/content/detail/R-HSA-877300
- MMP9: level 1 if ETS1 = 1; otherwise 0
   inputs: ETS1 (activates)
   PMID 36008454
- Matrix_degradation_phenotype: level 1 if MMP9 = 1; otherwise 0
   inputs: MMP9 (activates)
- Angiogenesis_phenotype: level 1 if (CXCL10_Secreted_molecules = 1 or CXCL1_Secreted_molecules = 1 or CCL2_Secreted_molecules = 1 or CCL5_Secreted_molecules = 1 or CXCL2 = 1) and CD82_rna = 0; otherwise 0
   inputs: CD82_rna (inhibits), CXCL10_Secreted_molecules (activates), CXCL1_Secreted_molecules (activates), CCL2_Secreted_molecules (activates), CCL5_Secreted_molecules (activates), CXCL2 (activates)
- GLUT1: level 1 if GLUT1_rna = 1; otherwise 0
   inputs: GLUT1_rna (activates)
- CD8086: level 1 if CD8086_rna = 1; otherwise 0
   inputs: CD8086_rna (activates)
- HLAC: level 1 if HLAC_rna = 1; otherwise 0
   inputs: HLAC_rna (activates)
- HLAB: level 1 if HLAB_rna = 1; otherwise 0
   inputs: HLAB_rna (activates)
- HLAA: level 1 if HLAA_rna = 1; otherwise 0
   inputs: HLAA_rna (activates)
- HLAG: level 1 if HLAG_rna = 1; otherwise 0
   inputs: HLAG_rna (activates)
- HLAH: level 1 if HLAH_rna = 1; otherwise 0
   inputs: HLAH_rna (activates)
- HLADRA: level 1 if HLADRA_rna = 1; otherwise 0
   inputs: HLADRA_rna (activates)
- HLADRB4: level 1 if HLADRB4_rna = 1; otherwise 0
   inputs: HLADRB4_rna (activates)
- HLADQA1: level 1 if HLADQA1_rna = 1; otherwise 0
   inputs: HLADQA1_rna (activates)
- HLADQA2: level 1 if HLADQA2_rna = 1; otherwise 0
   inputs: HLADQA2_rna (activates)
- IFI27_rna: level 1 if STAT1STAT2IRF9_complex_nucleus = 1; otherwise 0
   inputs: STAT1STAT2IRF9_complex_nucleus (activates)
- IFI27: level 1 if IFI27_rna = 1; otherwise 0
   inputs: IFI27_rna (activates)
- NFKBIA: level 1 if NFKBIA_rna = 1; otherwise 0
   inputs: NFKBIA_rna (activates)
- SHISA5: level 1 if SHISA5_rna = 1; otherwise 0
   inputs: SHISA5_rna (activates)
- CCL3: level 1 if IRF5_nucleus = 1; otherwise 0
   inputs: IRF5_nucleus (activates)
- CCL4: level 1 if IRF5_nucleus = 1 or RELANFKB1_complex = 1; otherwise 0
   inputs: IRF5_nucleus (activates), RELANFKB1_complex (activates)
- MDM2_rna: level 1 if TP53_phosphorylated = 1; otherwise 0
   inputs: TP53_phosphorylated (activates)
- STAT3_phosphorylated: level 1 if JAK2_phosphorylated = 1; otherwise 0
   inputs: JAK2_phosphorylated (activates)
- STAT3_space_homodimer_phosphorylated_Cell: level 1 if STAT3_phosphorylated = 1; otherwise 0
   inputs: STAT3_phosphorylated (activates)
- STAT3_space_homodimer_phosphorylated_nucleus: level 1 if STAT3_space_homodimer_phosphorylated_Cell = 1; otherwise 0
   inputs: STAT3_space_homodimer_phosphorylated_Cell (activates)